Pathway: pentose phosphate pathway
Organism: Shewanella sp. (strain MR-7)

Class: Carbohydrate degradation

Sub-pathway: D-ribose 5-phosphate from D-ribulose 5-phosphate (non-oxidative stage)
Step 1 of 1: Ribose-5-phosphate isomerase A, gene rpiA (Shewmr7_1012), UniProt Q0HXZ4, EC 5.3.1.6
  aldehydo-D-ribose 5-phosphate = D-ribulose 5-phosphate [RHEA:14657]
  Function: Catalyzes the reversible conversion of ribose-5-phosphate to ribulose 5-phosphate.
  Evidence for the pathway: by sequence model

Sub-pathway: D-glyceraldehyde 3-phosphate and beta-D-fructose 6-phosphate from D-ribose 5-phosphate and D-xylulose 5-phosphate (non-oxidative stage)
Step 2 of 3: Transaldolase, gene tal (Shewmr7_3049), UniProt Q0HS72, EC 2.2.1.2
  D-sedoheptulose 7-phosphate + D-glyceraldehyde 3-phosphate = D-erythrose 4-phosphate + beta-D-fructose 6-phosphate [RHEA:17053]
  Location: Cytoplasm
  Evidence for the pathway: by sequence model
